Potassium channel complex (KCNA2, KCNA3, KCNA4, KCNA6, KCNAB2)
Organism: Bos taurus
Source: CORUM 5.0

Subunits:
- KCNA2
- KCNA3
- KCNA4
- KCNA6
- KCNAB2